Organism: Homo sapiens
Source: PhosphoSitePlus regulatory sites

Modified sites with a known effect (3):
- S1016 phosphorylation: GKALPLSsAEKRKAK | domain PAZ | function: intracellular localization | process: carcinogenesis, induced; DNA repair, induced; cell growth, induced; RNA stability, altered | PMID 28642363; 35995401
- S1728 phosphorylation: YEDPRQHsPGVLTDL | domain Ribonuclease_3 | process: DNA repair, induced | PMID 28642363
- S1852 phosphorylation: FSANVPRsPVRELLE | process: DNA repair, induced | PMID 28642363

Protein: DICER1 (dicer 1, ribonuclease III)
Protein type: Cell development/differentiation; EC 3.1.26.3; Helicase; RNA processing; RNA-binding; Ribonuclease
UniProt: Q9UPY3
